# Interferon alfa-2a Action Pathway (SMP0126029)

Organism: Homo sapiens
Category: Drug Action

## Proteins
Interferon gamma (IFNG, P01579); Interferon alpha/beta receptor 1 (IFNAR1, P17181); Interferon alpha/beta receptor 2 (IFNAR2, P48551); Interleukin-10 receptor subunit alpha (IL10RA, Q13651); Interleukin-10 receptor subunit beta (IL10RB, Q08334); NF-kappa-B essential modulator (IKBKG, Q9Y6K9); RAC-beta serine/threonine-protein kinase (AKT2, P31751); Inhibitor of nuclear factor kappa-B kinase subunit beta (IKBKB, O14920)

## Genes in the diagram
IFNGR1, IFNGR2, IL10, STAT3, TRAF1, PDPK1, RS1, IRF7, STAT1, STAT5A, CRKL, IRF9, STAT2, CHUK, NFKB1, JAK1, TYK2, JAK2

## Compounds and other labels in the diagram
Antigen; Lipopolysaccharide; Phosphate; Proliferation

## Description
Interferon alpha 2a is arecombinant human interferon used to stimulate the antiviral response in Humans. It is used in the treatment of hepatitis B and C viruses (antiviral). In details, interferon a is a human leukacyte protein moiety reduced. This biotechnology drug is produced by recombinant DNA technology and resembles interferon secreted by leukocytes. Interferon alpha binds to type 1 interferon receptors, also called IFNAR1 and IFNAR2c, which upon dimerization, activate two Jak tyrosine kinase (Jak1 and Tyk2). These transphosphorylate themselves and phosphoryle the receptors. This receptor complex also phosphorylates STAT3 homodimers. The IFNAR complex phorphoylates STAT5 which binds with Crk-like protein (CRKL). This activates the transcription of gamma activated sequence (GAS) elements, which activates an inflammatory response and immunoregulation. The main pathway of IFNAR1 and IFNAR2 is through the phosphorylation of STAT1 and STAT2. Together with interferon regulatory factor (IRF9) they form the interferon-stimulated gene factor 3 (ISGF3). The ISGF3 translocates to the nucleus and initiates the trascription of Interferon-sensitive response element (ISRE). This leads to an antiviral response, immunoregulation, antigen presentation, and checkpoint proteins. The ISRE genes also activate IFN regulated genes. These along with lipopolysaccharides or foreign pathogens activates interferon Regulatory Factor 7 (IRF7). IRF7 is phosphorylated and bound with nuclear factor kappa B (NFKB). This causes the induction of type 1 INFs, which further activates the pathway. IFNAR1 and IFNAR2 signal through TYK2 and JAK1 to also trigger the activation of the NFKB pathway through phosphorylated STAT3, phosphoinositide 3-kinase (PI3K), protein kinase B (AKT), and TNF receptor-associated factors (TRAFs). They act through IKKa and IKKb to drive NFKB induction of genes associated with survival signals, antigen processing and presentation, and proliferation.

## References
PMID 29126136, PMID 15898717, PMID 31842362, PMID 9630560, PMID 10688651, PMID 12359225, PMID 19361440, PMID 1848670, PMID 16710414